Organism: Homo sapiens

Components:
1. EED (Polycomb protein EED, UniProt O75530), 1 copy
2. RBBP4 (Histone-binding protein RBBP4, UniProt Q09028)
3. SUZ12 (Polycomb protein SUZ12, UniProt Q15022)
4. EZH2 (Histone-lysine N-methyltransferase EZH2, UniProt Q15910), 1 copy
5. PHF19 (PHD finger protein 19, UniProt Q5T6S3)
6. LCOR (Ligand-dependent corepressor, UniProt Q96JN0)

EC: 2.1.1.356
Rhea reactions: RHEA:60292
Reactome: R-HSA-5084089
PDB structures: 5GSA, 5H14, 5H15, 5H17, 5H19, 5H24, 5H25, 5WG6, 6LO2, 6U4Y, 7QJU
Evidence: biological system reconstruction evidence based on inference from background scientific knowledge used in manual assertion (ECO:0005547)
References: PMID 35800061, PMID 33514705

Complex: Polycomb repressive complex 2.1,EZH2-RBBP4-PCL3-PALI1 variant
Complex Portal accession: CPX-2198
Also called: ESC/E(Z) complex; PRC2.1 complex

Histone-lysine N-methyltransferase which trimethylates Lys-10 (H3K9me3) and Lys-28 on histone H3 (H3K27me3) leading to transcriptional silencing of genes critical for development and stem cell differentiation. Also mediates mono and dimethylation of H3K27. PRC2 is preferably targeted to CpG islands in cells. EZH2, rather than EZH1, appears to be the main PRC2 methyltransferase and is responsible for the deposition of most H3K27me3 marks.

Properties: The core of PRC2 is organized into an upper catalytic lobe comprised of EZH1/2, EED, and the C-terminus of SUZ12, and a lower regulatory lobe containing RBBP4/7 and the N-terminus of SUZ12.

Gene Ontology: negative regulation of transcription by RNA polymerase II (GO:0000122); nucleus (GO:0005634); heterochromatin formation (GO:0031507); ESC/E(Z) complex (GO:0035098); histone methyltransferase activity (H3-K27 specific) (GO:0046976)